LCOR
Organism: Homo sapiens
Identifier: Q96JN0
Protein name: Ligand-dependent corepressor

Regulation collected from pathway and interaction resources:
AR (Androgen receptor) regulates transcription of LCOR [HTRIdb; PMID 20610535]
FOXP3 (Forkhead box protein P3) regulates transcription of LCOR [HTRIdb; PMID 20554955]
hsa-miR-615-3p targets the mRNA of LCOR [miRTarBase; PMID 21565892]
Binding partners, no direction known: CTBP1 [HINT, IntAct, LMPID, Lit-BM-17; PMID 12535528, 31041561, 33961781, 35271311, 20211142, 24722188, 26186194, 27705803]; CTBP2 [HINT, IntAct; PMID 33961781, 35271311, 25416956, 31515488]; HDAC6 [BioGRID, HINT; PMID 19744931, 12535528]

Intercellular roles and location: intracellular